Organism: Pseudomonas paraeruginosa PA7
EC: 2.1.1.222; 2.1.1.64
Copies in the complex: 2

Function:
O-methyltransferase that catalyzes the 2 O-methylation steps in the ubiquinone biosynthetic pathway.

Reactions catalysed:
2-Octaprenyl-6-hydroxyphenol + S-Adenosylmethionine => Hydrogen Ion + S-Adenosylhomocysteine + 2-methoxy-6-(all-trans-octaprenyl)phenol
3-demethylubiquinol-8 + S-Adenosylmethionine => Hydrogen Ion + S-Adenosylhomocysteine + Ubiquinol-8
2-Octaprenyl-3-methyl-5-hydroxy-6-methoxy-1,4-benzoquinol + S-Adenosylmethionine => S-Adenosylhomocysteine + Ubiquinol-8 + Hydrogen Ion

Enzyme or complex: bifunctional 3-demethylubiquinone-8 3-O-methyltransferase and 2-octaprenyl-6-hydroxyphenol methylase (Ubiquinone biosynthesis O-methyltransferase, ubiG, UniProt A6V2Q4)